SEMG1 (semenogelin I)
Signalling relations curated in SPIKE. Organism: Homo sapiens.

Interacts with: UBQLN4 (IP) [PMID 16713569]; TGM1 (IP) [PMID 16713569]; SEMG2 (IP) [PMID 16713569]; PRKCA (IP) [PMID 16713569]